C17orf75 (Homo sapiens): relations recorded in Comparative Toxicogenomics Database
Gene-to-gene relations here were derived automatically, often by joining two papers through a shared chemical. They need not mean that one gene acts on the other.

C17orf75 has its state changed by OGA.
C17orf75 is affected by FR900359 [PMID 37730182]; caffeine [PMID 35688186]; enzyme inhibitor [PMID 23301498].